A putative pathway of protein phosphorylation regulating grain starch and protein synthesis in response to high N fertilizer
Comparative Phosphoproteomic Analysis under High-Nitrogen Fertilizer Reveals Central Phosphoproteins Promoting Wheat Grain Starch and Protein Synthesis. Shoumin Zhen, et al. Front Plant Sci. 2017;8:67. PMC5277015, F9

A putative pathway of protein phosphorylation regulating grain starch and protein synthesis in response to high N fertilizer. The phosphorylated proteins identified in this study were drawn with blue color and marked with “P.” AGPase: ADP glucose pyrophosphorylase, AH, aconitate hydratase; BT1, ADP-glucose brittle-1 transporter precursor (BT1); DBE, De-branching enzyme; FBA, fructose-bisphosphate aldolase; FBP, fructose-1,6-bisphosphatase; FK, fructokinase; GAPDH, glyceraldehyde-3-phosphate dehydrogenase; GBSS, Granule bind starch synthase; GPI, glucose-6-phosphate isomerase; NSE, enolase; PGAM, 2,3-bisphosphoglycerate-independent phosphoglycerate mutase; PGM, phosphoglucomutase; PK, pyruvate kinase; SPS, sucrose phosphate synthase; SuSy, Sucrose synthase; SBE, starch branching enzyme; SS, Starch synthase; PFK, 6-phosphofructokinase; TP, triose phosphates.

Text mining of the figure suggests these Homo sapiens genes: GPI, FLNB, TXK, FBP1, FBXO3, XPC, PLK3, SDHB
